Protoporphyrin-IX biosynthesis in Sinorhizobium fredii (strain NBRC 101917 / NGR234)

Class: Porphyrin-containing compound metabolism

Sub-pathway: coproporphyrinogen-III from 5-aminolevulinate
Step 4 of 4: Uroporphyrinogen decarboxylase, gene hemE (NGR_c33490), UniProt C3MB70, EC 4.1.1.37
  uroporphyrinogen III + 4 H(+) = coproporphyrinogen III + 4 CO2 [RHEA:19865]
  Location: Cytoplasm
  Function: Catalyzes the decarboxylation of four acetate groups of uroporphyrinogen-III to yield coproporphyrinogen-III.
  Evidence for the pathway: by sequence model
